Reaction: O2 (MNXM735438) + 2-[4,5,7,10-tetrahydroxy-3-(3-oxobutanoyl)anthracen-2-yl]acetyl-[PKS-acp] (MNXM97383) = 2-oxo-2-[4,5,7,10-tetrahydroxy-3-(3-oxobutanoyl)anthracen-2-yl]acetyl-[PKS-acp] (MNXM97278) + H2O (WATER)
Mass and charge balanced.

The same reaction in each source database:
- MetaCyc: 2-[4,5,7,10-tetrahydroxy-3-(3-oxobutanoyl)anthracen-2-yl]acetyl-[PKS-acp] + dioxygen => 2-oxo-2-[4,5,7,10-tetrahydroxy-3-(3-oxobutanoyl)anthracen-2-yl]acetyl-[PKS-acp] + H2O
- ModelSEED: O2 + CPD-14356 = H2O + CPD-14357

Names: 2-[4,5,7,10-tetrahydroxy-3-(3-oxobutanoyl)anthracen-2-yl]acetate monooxygenase; RXN-13386.c
EC numbers: 1.13.99; 1.13.99.-
Source identifiers: MetaCyc RXN-13386, ModelSEED rxn23635
MetaNetX MNXR118059
